Decreased, neuroplasticity leads to Increased, depression
Key event relationship 1449, AOP-Wiki
Upstream event: Decreased, neuroplasticity
Downstream event: Increased, depression

Part of:
- Network of SSRIs (selective serotonin reuptake inhibitors) (AOP 214)
- Mental stress to depression (AOP 221)
- Serotonin transporter activation to depression (AOP 224)
- Binding of Alpha 1-Adrenergics to Agonists Leading to Depression (AOP 604)